(2Z,6Z,10Z,14Z,18E)-hexaprenyl diphosphate (cpd23176) in ModelSEED biochemistry

formula C30H50O7P2, charge -2, mass 586.0; SMILES CC(C)=CCC/C(C)=C/CC/C(C)=C\CC/C(C)=C\CC/C(C)=C\CC/C(C)=C\COP(=O)([O-])OP(=O)([O-])O; InChIKey NGFSMHKFTZROKJ-VOENUQGUSA-L

Synonyms: omega, mono-E, poly-Z-hexaprenyl diphosphate; omega, mono-trans, poly-cis-hexaprenyl diphosphate

MetaCyc CPD-11979

Formed in:
- Isopentenyldiphosphate + (2Z,6Z,10Z,14E)-pentaprenyl diphosphate => PPi + (2Z,6Z,10Z,14Z,18E)-hexaprenyl diphosphate (rxn21317, EC 2.5.1.-)
Consumed in:
- Isopentenyldiphosphate + (2Z,6Z,10Z,14Z,18E)-hexaprenyl diphosphate => PPi + (2Z,6Z,10Z,14Z,18Z,22E)-heptaprenyl diphosphate (rxn21318, EC 2.5.1.-)